TRERF1: innate immunity interactions
Curated in InnateDB. Organism: Homo sapiens.

- TRERF1 interacts with ELAVL1 (physical association; TRERF1 rna). anti bait coimmunoprecipitation, epithelial cell, cervical cancer cell line, PMID 19322201